Regulon: RutR regulon
Species: Marinomonas sp. MWYL1
Database: RegPrecise 3
Biological process: Pyrimidine utilization
Effector: Uracil
Regulator family: TetR
Regulator locus tag: Mmwyl1_1423
Regulog: RutR - Oceanospirillales/Alteromonadales
Regulator type: Transcription factor
Regulation mode: repressor
Size: 14 genes in 5 operons
Method: comparative genomics reconstruction; positions are relative to the first gene's start codon

Regulated operons:
- guaD. Site: GTATAACCATTCGGTCAAAC at -62 (score 4). Genes: guaD (Mmwyl1_1677): Guanine deaminase (EC 3.5.4.3).
- xdhA-xdhB-xdhC. Site: ATTTGTACGATTGGTCAGGT at -83 (score 5). Genes: xdhA (Mmwyl1_2699): Xanthine dehydrogenase, iron-sulfur cluster and FAD-binding subunit A (1.17.1.4); xdhB (Mmwyl1_2698): Xanthine dehydrogenase, molybdenum binding subunit (EC 1.17.1.4); xdhC (Mmwyl1_2697): XdhC protein (assists in molybdopterin insertion into xanthine dehydrogenase).
- ppuB-ppuA-ppuC-ppuD. Site: TTTTGACCAGTTAGGCAGGG at -64 (score 4.1). Genes: ppuB (Mmwyl1_0632): Predicted ABC transporter, substrate-binding protein precursor; ppuA (Mmwyl1_0633): Predicted ABC transporter, ATP-binding protein; ppuC (Mmwyl1_0634): Predicted ABC transporter, permease protein; ppuD (Mmwyl1_0635): Predicted ABC transporter, inner membrane protein precursor.
- pbuT. Site: TACTGACCAAATGATCAGTT at -117 (score 4.9). Genes: pbuT (Mmwyl1_1566): Xanthine/uracil permease.
- ppuA-ppuC-ppuD-ppuB-add. Site: TATTAACTAGTCGGTCAGAT at -185 (score 4.5). Genes: ppuA (Mmwyl1_1926): Predicted ABC transporter, ATP-binding protein; ppuC (Mmwyl1_1925): Predicted ABC transporter, permease protein; ppuD (Mmwyl1_1924): Predicted ABC transporter, inner membrane protein precursor; ppuB (Mmwyl1_1923): Predicted ABC transporter, substrate-binding protein precursor; add (Mmwyl1_1922): Adenosine deaminase (EC 3.5.4.4).
